# colony stimulating factor 1 (MCSF)
Organism: Homo sapiens

Receptors in cell-cell communication lists:
- CSF1R (Macrophage colony-stimulating factor 1 receptor): listed by Kirouac 2010